pancreatic lipase
Class: enzyme
Family: Hydrolases & Lipases
Genes: human PNLIP; mouse Pnlip; rat Pnlip

Ligands:
1. Approved drug: cetilistat (inhibitor, inhibition; pIC50 8.2; human)
2. Approved drug: cetilistat (inhibitor, inhibition; pIC50 7.3; rat)
3. Approved drug: orlistat (inhibitor, inhibition; pIC50 8.9; human)